MNXR186624: 24,25-dihydrolanosterol 14-hydroxylase

Reaction: 24,25-dihydrolanosterol (MNXM4307) + Reduced flavin (MNXM728242) + O2 (MNXM735438) = Flavin (MNXM729101) + 32-hydroxy-24,25-dihydrolanosterol (MNXM739724) + H2O (WATER)
Not balanced or not checked.
Compounds:
- 24,25-dihydrolanosterol (MNXM4307; chebi:28113), C30H52O, charge 0, SMILES CC(C)CCC[C@@H](C)[C@H]1CC[C@@]2(C)C3=C(CC[C@]12C)[C@@]1(C)CC[C@H](O)C(C)(C)[C@@H]1CC3
- Reduced flavin (MNXM728242; seedM:cpd21035), C12H11N4O2*, charge 0, SMILES [*]N1C2=CC(C)=C(C)C=C2NC2C(=O)NC(=O)N=C21
- O2 (MNXM735438; chebi:15379), O2, charge 0, SMILES O=O
- Flavin (MNXM729101; seedM:cpd11630), C12H9N4O2*, charge 0, SMILES [*]N1C2=CC(C)=C(C)C=C2N=C2C(=O)NC(=O)N=C21
- 32-hydroxy-24,25-dihydrolanosterol (MNXM739724; chebi:87057), C30H52O2, charge 0, SMILES CC(C)CCC[C@@H](C)[C@H]1CC[C@@]2(CO)C3=C(CC[C@]12C)[C@@]1(C)CC[C@H](O)C(C)(C)[C@@H]1CC3
- H2O (WATER; mnx:WATER), H2O, charge 0, SMILES [H]O[H]

The same reaction in each source database:
- ModelSEED rxn45987 (24,25-dihydrolanosterol 14-hydroxylase): O2 + 24,25-Dihydrolanosterol + Reduced flavin = H2O + H+ + Flavin + 4,4-dimethyl-14alpha-hydroxymethyl-5alpha-cholesta-8-en-3beta-ol
